HxcP hypothetical protein (hxcP, PA0679)

Organism: Pseudomonas aeruginosa PAO1
Location: Cytoplasmic Membrane

Gene Ontology
Component: type II protein secretion system complex